Pathway figure: Effector-Mediated Transcriptional reprogramming and Hormonal Signaling During Nematode Parasitism
Paper: Cellular plasticity and transcriptional reprogramming in plant-nematode interactions: insights into feeding site formation and plant defense. Abdulmujib Gboyega Yusuf, et al. Crop Health. 2025 Dec;3(1). PMC12825948, F1
Candidate Homo sapiens genes, from OCR of the figure and alias matching: BAK1

Caption: Effector-Mediated Transcriptional reprogramming and Hormonal Signaling During Nematode Parasitism. During nematode infection, auxin transport is triggered to facilitate feeding site formation, requiring significant gene expression reprogramming. Auxin, a key player in this process, is modulated through various mechanisms involving nematode effectors. The effector 10AO7 interacts with the auxin response suppressor IAA16, destabilizing its suppressive effect on ARFs and enhancing auxin signaling. This modulation is further supported by phosphorylation from IPK kinase, which activates 10AO7. Similarly, the effector Hs19C07 targets auxin influx carrier LAX3, enhancing auxin transport into infected cells. LAX3 also has a role in regulating cell wall-degrading enzymes. Ethylene signaling also has a role in host response activation. Nematode infection triggers ethylene synthesis through the ETR2/EIN3 pathway. The AP2/ERF TF GmTINY, whose expression is induced by the SCN infection, binds to ERELEE4 elements within the Rhg1 locus, to activate the synthesis of GmAATRhgt and GmSNAP18. Interestingly, auxin signaling can also activate the expression of GmTINY, signifying hormonal crosstalk. These coordinated actions highlight how nematodes manipulate plant hormonal networks and transcriptional mechanisms to promote parasitism, and plants'responses via regulated defense pathways. Created in https://BioRender.com
